IL6: innate immunity interactions
Curated in InnateDB. Organism: Homo sapiens.

- BRD4 physically associates with IL6 promoter (physical association; IL6 DNA). chromatin immunoprecipitation assay, epithelial cell, bronchial epithelial cell line, PMID 24761865
- HNRNPA1 physically associates with IL6 promoter (physical association; IL6 DNA). chromatin immunoprecipitation assay, epithelial cell, cervical cancer cell line, PMID 23985572
- POLR2A physically associates with IL6 promoter (physical association; IL6 DNA). chromatin immunoprecipitation assay, monocyte, peripheral blood, PMID 25002588
- RELA physically associates with IL6 promoter (physical association; IL6 DNA). chromatin immunoprecipitation assay, epithelial cell, bronchial epithelial cell line, PMID 24761865
- RELA physically associates with IL6 promoter (physical association; IL6 DNA). chromatin immunoprecipitation assay, epithelial cell, intestinal epithelium, PMID 24129565